One subsystem of iG2583_1286, a genome-scale metabolic model of Escherichia coli O55:H7 str. CB9615: 1 reaction and 1 gene.

1. Deoxyadenylate kinase, EC 2.7.4.11, 2.7.4.13, 2.7.4.3
   ATP + DAMP <-> ADP + DADP  (cytosol)
   Genes: adk [G2583_0586]

Subsystem: purine metabolism